ZNF528: innate immunity interactions
Curated in InnateDB. Organism: Homo sapiens.

- ZNF528 interacts with ELAVL1 (physical association; ZNF528 rna). anti bait coimmunoprecipitation, epithelial cell, cervical cancer cell line, PMID 19322201